Equation: 4-hydroxy-3-(all-trans-hexaprenyl)benzoate + H(+) = 2-all-trans-hexaprenylphenol + CO2
Participants:
- 4-hydroxy-3-(all-trans-hexaprenyl)benzoate [4-hydroxy-3-all-trans-hexaprenylbenzoate]: CHEBI:84492; formula C37H53O3, charge -1; SMILES CC(C)=CCC/C(C)=C/CC/C(C)=C/CC/C(C)=C/CC/C(C)=C/CC/C(C)=C/Cc1cc(C(=O)[O-])ccc1O
- H(+) [hydron]: CHEBI:15378; formula H, charge 1; SMILES [H+]
- 2-all-trans-hexaprenylphenol [2-hexaprenylphenol]: CHEBI:1110; formula C36H54O, charge 0; SMILES CC(C)=CCC/C(C)=C/CC/C(C)=C/CC/C(C)=C/CC/C(C)=C/CC/C(C)=C/Cc1ccccc1O
- CO2 [carbon dioxide]: CHEBI:16526; formula CO2, charge 0; SMILES O=C=O
Reaction SMILES (left to right): CC(C)=CCC/C(C)=C/CC/C(C)=C/CC/C(C)=C/CC/C(C)=C/CC/C(C)=C/CC1=CC(C(=O)[O-])=CC=C1O.[H+]>>CC(C)=CCC/C(C)=C/CC/C(C)=C/CC/C(C)=C/CC/C(C)=C/CC/C(C)=C/CC1=C(O)C=CC=C1.O=C=O
Status: approved, chemically balanced.
Specific form of: a 4-hydroxy-3-(all-trans-polyprenyl)benzoate + H(+) = a 2-(all-trans-polyprenyl)phenol + CO2 (RHEA:41680)

Enzyme classification: EC 4.1.1.98, 4-hydroxy-3-polyprenylbenzoate decarboxylase
Gene Ontology function: GO:0008694 4-hydroxy-3-polyprenylbenzoate decarboxylase activity
Rhea entry RHEA:44568.
